One subsystem of iCBG21FR (BioModels MODEL2102050001), a genome-scale metabolic model of Corynebacterium glutamicum ATCC 13032: 32 reactions and 27 genes.

reaction | equation | compartment | EC | gene rule | PMID
3-oxoadipyl-CoA thiolase | 3-Oxoadipyl-CoA + CoA -> Succinyl-CoA + Acetyl-CoA | cytosol | 2.3.1.174, 2.3.1.16 | lcl_NC_006958_1_prot_WP_003859251_1_2275 | -
Acetyl-CoA C-acetyltransferase | 2 Acetyl-CoA <-> CoA + Acetoacetyl-CoA | cytosol | 2.3.1.9 | lcl_NC_006958_1_prot_WP_003859251_1_2275 | -
Acetyl-CoA C-acyltransferase (butanoyl-CoA) (r) | Butanoyl-CoA + Acetyl-CoA <-> CoA + 3-Oxohexanoyl-CoA | cytosol | 2.3.1.16, 2.3.1.9 | lcl_NC_006958_1_prot_WP_003859251_1_2275 | -
Acetyl-CoA carboxylase | ATP + Bicarbonate + Acetyl-CoA -> Phosphate + Malonyl-CoA + H+ + ADP | cytosol | 6.4.1.2 | lcl_NC_006958_1_prot_WP_003863615_1_684 or (lcl_NC_006958_1_prot_WP_003863615_1_684 and lcl_NC_006958_1_prot_WP_011013915_1_808) | -
Methylmalonyl-CoA mutase | Succinyl-CoA -> (R)-Methylmalonyl-CoA | cytosol | 5.4.99.2 | lcl_NC_006958_1_prot_WP_011014427_1_1488 and lcl_NC_006958_1_prot_WP_011014428_1_1489 | -
Methylmalonyl-CoA epimerase | (R)-Methylmalonyl-CoA <-> (S)-Methylmalonyl-CoA | cytosol | 5.1.99.1 | lcl_NC_006958_1_prot_WP_011014207_1_1181 | -
3-oxoacid CoA-transferase (Succinyl-CoA: acetoacetate) | Succinyl-CoA + Acetoacetate -> Acetoacetyl-CoA + Succinate | cytosol | 2.8.3.5 | lcl_NC_006958_1_prot_WP_003859257_1_2272 or (lcl_NC_006958_1_prot_WP_003859254_1_2273 and lcl_NC_006958_1_prot_WP_003859257_1_2272) | -
Aminobutyraldehyde dehydrogenase | 4-Aminobutanal + H2O + NAD+ -> 4-Aminobutanoate + NADH + 2 H+ | cytosol | 1.2.1.3, 1.2.1.-, 1.2.1.19 | lcl_NC_006958_1_prot_WP_011013661_1_441 or lcl_NC_006958_1_prot_WP_011013720_1_527 or lcl_NC_006958_1_prot_WP_011015295_1_2545 | -
4-aminobutyrate transaminase | 2-Oxoglutarate + 4-Aminobutanoate -> L-Glutamate + Succinic semialdehyde | cytosol | 2.6.1.19 | lcl_NC_006958_1_prot_WP_011013682_1_467 or lcl_NC_006958_1_prot_WP_011015122_1_2318 | -
Isoleucine transaminase | 2-Oxoglutarate + L-Isoleucine <-> L-Glutamate + (S)-3-Methyl-2-oxopentanoate | cytosol | 2.6.1.42 | lcl_NC_006958_1_prot_WP_011014956_1_2095 | -
Leucine transaminase | L-Leucine + 2-Oxoglutarate <-> L-Glutamate + 4-Methyl-2-oxopentanoate | cytosol | 2.6.1.42, 2.6.1.67, 2.6.1.6 | lcl_NC_006958_1_prot_WP_011014956_1_2095 | -
Valine transaminase | 2-Oxoglutarate + L-Valine <-> L-Glutamate + 3-Methyl-2-oxobutanoate | cytosol | 2.6.1.42, 2.6.1.6 | lcl_NC_006958_1_prot_WP_011014956_1_2095 | -
Succinate-semialdehyde dehydrogenase (NADP) | H2O + NADP+ + Succinic semialdehyde -> Succinate + 2 H+ + NADPH | cytosol | 1.2.1.79, 1.2.1.16 | lcl_NC_006958_1_prot_WP_011013348_1_51 or lcl_NC_006958_1_prot_WP_011013720_1_527 or lcl_NC_006958_1_prot_WP_011015326_1_2588 | -
Aldehyde dehydrogenase  formaldehyde  NAD | NAD+ + H2O + Formaldehyde -> NADH + 2 H+ + Formate | cytosol | 1.2.1.46 | lcl_NC_006958_1_prot_WP_003863269_1_315 or lcl_NC_006958_1_prot_WP_011013571_1_326 or lcl_NC_006958_1_prot_WP_011013720_1_527 or lcl_NC_006958_1_prot_WP_011015295_1_2545 | -
Aldehyde dehydrogenase (acetaldehyde, NAD) | NAD+ + H2O + Acetaldehyde -> NADH + Acetate + 2 H+ | cytosol | 1.2.1.5, 1.2.1.3 | lcl_NC_006958_1_prot_WP_011013720_1_527 or lcl_NC_006958_1_prot_WP_011015295_1_2545 or lcl_NC_006958_1_prot_WP_011015386_1_2669 or lcl_NC_006958_1_prot_WP_011265946_1_2345 | -
Aldehyde dehydrogenase (acetaldehyde, NADP) | H2O + Acetaldehyde + NADP+ -> Acetate + NADPH + 2 H+ | cytosol | 1.2.1.5, 1.2.1.4, 1.2.1.- | lcl_NC_006958_1_prot_WP_011013720_1_527 or lcl_NC_006958_1_prot_WP_011015386_1_2669 | -
Aldehyde dehydrogenase  propanal  NAD | H2O + NAD+ + Propanal -> NADH + Propionate (n-C3:0) + 2 H+ | cytosol | - | lcl_NC_006958_1_prot_WP_011013720_1_527 or lcl_NC_006958_1_prot_WP_011015295_1_2545 | -
Aldehyde dehydrogenase  aminoacetaldehyde  NAD | Aminoacetaldehyde + NAD+ + H2O -> NADH + H+ + Glycine | cytosol | - | lcl_NC_006958_1_prot_WP_011013720_1_527 or lcl_NC_006958_1_prot_WP_011015295_1_2545 | -
Aldehyde dehydrogenase (butanal, NAD) | H2O + NAD+ + Butanal -> NADH + 2 H+ + Butyrate (n-C4:0) | cytosol | - | lcl_NC_006958_1_prot_WP_011013720_1_527 or lcl_NC_006958_1_prot_WP_011015295_1_2545 | -
Aldehyde dehydrogenase  hexanal  NAD | NAD+ + H2O + Hexanal -> NADH + 2 H+ + Hexanoate (n-C6:0) | cytosol | 1.2.1.5, 1.2.1.36, 1.2.1.3, 1.2.1.48 | lcl_NC_006958_1_prot_WP_011013720_1_527 or lcl_NC_006958_1_prot_WP_011015295_1_2545 | -
Betaine-aldehyde dehydrogenase | NAD+ + H2O + Betaine aldehyde -> NADH + 2 H+ + Glycine betaine | cytosol | 1.2.1.8 | lcl_NC_006958_1_prot_WP_011013720_1_527 | -
Betaine-aldehyde dehydrogenase | H2O + Betaine aldehyde + NADP+ -> 2 H+ + NADPH + Glycine betaine | cytosol | 1.2.1.8 | lcl_NC_006958_1_prot_WP_011013720_1_527 | -
Glycolaldehyde dehydrogenase | Glycolaldehyde + H2O + NAD+ -> NADH + 2 H+ + Glycolate | cytosol | 1.2.1.21 | lcl_NC_006958_1_prot_WP_011013720_1_527 or lcl_NC_006958_1_prot_WP_011015295_1_2545 | -
Glyoxylate oxidase | Glyoxylate + H2O + NAD+ -> NADH + 2 H+ + Oxalate | cytosol | - | lcl_NC_006958_1_prot_WP_011013720_1_527 or lcl_NC_006958_1_prot_WP_011015295_1_2545 or lcl_NC_006958_1_prot_WP_011015386_1_2669 | -
D-Glyceraldehyde dehydrogenase | D-Glyceraldehyde + NAD+ + H2O -> (R)-Glycerate + NADH + 2 H+ | cytosol | 1.2.1.3 | lcl_NC_006958_1_prot_WP_011013720_1_527 or lcl_NC_006958_1_prot_WP_011015295_1_2545 or lcl_NC_006958_1_prot_WP_011015386_1_2669 | -
Lactaldehyde dehydrogenase | L-Lactaldehyde + NAD+ + H2O -> NADH + 2 H+ + L-Lactate | cytosol | 1.2.1.22 | lcl_NC_006958_1_prot_WP_011013720_1_527 or lcl_NC_006958_1_prot_WP_011015295_1_2545 or lcl_NC_006958_1_prot_WP_011015386_1_2669 | -
Methylmalonate-semialdehyde dehydrogenase (propanol) | CoA + NAD+ + Propanal <-> NADH + Propanoyl-CoA + H+ | cytosol | 1.2.1.87 | lcl_NC_006958_1_prot_WP_011013433_1_159 | -
Propionyl-CoA carboxylase | Propanoyl-CoA + ATP + Bicarbonate -> H+ + ADP + (S)-Methylmalonyl-CoA + Phosphate | cytosol | 6.4.1.3 | lcl_NC_006958_1_prot_WP_011013826_1_677 | -
Methylmalonate-semialdehyde dehydrogenase (malonic semialdehyde) | NAD+ + Malonate semialdehyde + CoA -> NADH + CO2 + Acetyl-CoA | cytosol | 1.2.1.27, 1.2.1.-, 1.2.1.18 | lcl_NC_006958_1_prot_WP_011013433_1_159 | -
Pyruvate dehydrogenase | Pyruvate + NAD+ + CoA -> NADH + Acetyl-CoA + CO2 | cytosol | 1.2.1.51, 1.8.1.4, 1.2.4.1, 1.2.1.-, 2.3.1.12 | lcl_NC_006958_1_prot_WP_042383473_1_2879 or (lcl_NC_006958_1_prot_WP_011014958_1_2098 and lcl_NC_006958_1_prot_WP_011014985_1_2132) or (lcl_NC_006958_1_prot_WP_011013602_1_357 and lcl_NC_006958_1_prot_WP_011014958_1_2098 and lcl_NC_006958_1_prot_WP_011014985_1_2132) | -
Pyruvate dehydrogenase (dihydrolipoamide dehydrogenase) reversible | NAD+ + Dihydrolipoamide -> NADH + Lipoamide + H+ | cytosol | 1.8.1.4, 1.8.1.- | lcl_NC_006958_1_prot_WP_011013602_1_357 or lcl_NC_006958_1_prot_WP_011013815_1_665 | -
Pyruvate dehydrogenase (lipoamide) | Pyruvate + Lipoamide + H+ -> CO2 + S-Acetyldihydrolipoamide | cytosol | 1.2.4.1 | lcl_NC_006958_1_prot_WP_011013602_1_357 | -

Genes: lcl_NC_006958_1_prot_WP_003859251_1_2275, lcl_NC_006958_1_prot_WP_011013682_1_467, lcl_NC_006958_1_prot_WP_011015122_1_2318, lcl_NC_006958_1_prot_WP_011013661_1_441, lcl_NC_006958_1_prot_WP_011013720_1_527, lcl_NC_006958_1_prot_WP_011015295_1_2545, lcl_NC_006958_1_prot_WP_003863615_1_684, lcl_NC_006958_1_prot_WP_011013915_1_808, lcl_NC_006958_1_prot_WP_003863269_1_315, lcl_NC_006958_1_prot_WP_011013571_1_326, lcl_NC_006958_1_prot_WP_011015386_1_2669, lcl_NC_006958_1_prot_WP_011265946_1_2345, lcl_NC_006958_1_prot_WP_011014956_1_2095, lcl_NC_006958_1_prot_WP_011014207_1_1181, lcl_NC_006958_1_prot_WP_011014427_1_1488, lcl_NC_006958_1_prot_WP_011014428_1_1489, lcl_NC_006958_1_prot_WP_011013433_1_159, lcl_NC_006958_1_prot_WP_003859257_1_2272, lcl_NC_006958_1_prot_WP_003859254_1_2273, lcl_NC_006958_1_prot_WP_042383473_1_2879, lcl_NC_006958_1_prot_WP_011014958_1_2098, lcl_NC_006958_1_prot_WP_011014985_1_2132, lcl_NC_006958_1_prot_WP_011013602_1_357, lcl_NC_006958_1_prot_WP_011013815_1_665, lcl_NC_006958_1_prot_WP_011013826_1_677, lcl_NC_006958_1_prot_WP_011013348_1_51, lcl_NC_006958_1_prot_WP_011015326_1_2588

Subsystem: G cgb00280